Curated chemical-gene interactions, Comparative Toxicogenomics Database
Organism: organism not stated

The compound results in decreased activity of protein:
- MAP2K1 (PMID 23587417)

Interactions in context:
- the compound promotes the reaction [IL6 protein results in increased phosphorylation of and results in increased activity of STAT3 protein] (PMID 23782265)

Compound: AZD 6244 (MeSH C517975)
